# RYa-R
Organism: Drosophila melanogaster
Protein name: RYamide receptor

Ligands in cell-cell communication lists:
RYa (RYamide neuropeptides): listed by FlyPhoneDB, FlyPhoneDB2; other; high rank; annotation